Possible Homo sapiens genes, matched automatically to the figure's text: COL6A1, COL5A3, ITGA5, THBS2, FN1, INHBA, FAP, COL3A1, ADAM12, LOXL2, VCAN, MMP19, AEBP1, TDO2, MMP11, GREM1, DPT, CTSK, MMP2, ECM1, MMP1, PLAU

Caption: In this network, diamonds represent miRNAs: sky-blue nodes for ovarian cancer miRNAs from the HMDD database, pink nodes for ovarian cancer miRNAs supported by the literature, and yellow nodes for the remaining miRNAs. Genes are represented by circles: pink nodes for ovarian cancer genes validated by the literature, green nodes for ovarian cancer genes validated by the DDOC database, orange nodes for cancer genes, and white nodes for the remaining genes. A blue solid line indicates that the MCC value between a gene and a miRNA is larger than 0.3. A purple line indicates that the linked genes are enriched together with at least one function. For example, COL6A1, COL5A3, THBS2, FN1, COL1A1, COL5A1, COLA1A, and COL3A1 are enriched with at least one function together (ECM receptor pathway or Focal adhesion pathway). presents PubMed identifiers for ovarian cancer genes in pink nodes.
Paper: A Computational Approach to Identifying Gene-microRNA Modules in Cancer. Daeyong Jin, et al. PLoS Comput Biol. 2015 Jan;11(1):e1004042. PMC4303261, F5
Pathway figure: Computational Approach to Identifying Gene-microRNA Modules in Cancer
